SynGO synapse annotation of Penk
GO-CAM causal activity model. Organism: Rattus norvegicus.
Rationale: Proenkephalin-A is a precursor that is cleaved into 8 peptides, of which Met-enkephalin is one. Met-enkephalin is a major agonist of the Mu-opioid receptor. The paper uses pre-embedding peroxidase immunostaining for electron microscopy to characterize the location of Met5-enkephalin in the rat Nucleus locus coeruleus. The majority of the peroxidase signal is found in presynaptic profiles (examples in figure 2-4). In the presynapse, strong signal was found associated with large-dense core vesicles (examples in figure 2-4). There was also peroxidase signal in the rim of small synaptic vesicles (figure 2 and text) in a subset of labelled terminals. Occasionally plasma membrane immunoreactivity was detected.. Experimental description: Four adult male Sprague-Dawley rats (Taconic Farms, NJ; 200-250 g) were used in this study.

Annotated activities:
1. activity of Penk [PMID 8847409]
   occurs in: synaptic vesicle lumen (part of pons) [PMID 8847409]

Gene products: Penk